Mg(2+)(out) + phosphate(in) + ATP(out) = Mg(2+)(in) + phosphate(out) + ATP(in)
Rhea reaction RHEA:65840

Left side:
- Mg(2+) [magnesium(2+)] (outside): CHEBI:18420; formula Mg, charge 2; SMILES [Mg+2]
- phosphate [hydrogenphosphate] (inside): CHEBI:43474; formula HO4P, charge -2; SMILES O=P([O-])([O-])O
- ATP [ATP(4−)] (outside): CHEBI:30616; formula C10H12N5O13P3, charge -4; SMILES Nc1ncnc2c1ncn2[C@@H]1O[C@H](COP(=O)([O-])OP(=O)([O-])OP(=O)([O-])[O-])[C@@H](O)[C@H]1O
Right side:
- Mg(2+) [magnesium(2+)] (inside): CHEBI:18420; formula Mg, charge 2; SMILES [Mg+2]
- phosphate [hydrogenphosphate] (outside): CHEBI:43474; formula HO4P, charge -2; SMILES O=P([O-])([O-])O
- ATP [ATP(4−)] (inside): CHEBI:30616; formula C10H12N5O13P3, charge -4; SMILES Nc1ncnc2c1ncn2[C@@H]1O[C@H](COP(=O)([O-])OP(=O)([O-])OP(=O)([O-])[O-])[C@@H](O)[C@H]1O
Reaction SMILES (left to right): [Mg+2].O=P([O-])([O-])O.NC1=NC=NC2=C1N=CN2[C@@H]1O[C@H](COP(=O)([O-])OP(=O)([O-])OP(=O)([O-])[O-])[C@@H](O)[C@H]1O>>[Mg+2].O=P([O-])([O-])O.NC1=NC=NC2=C1N=CN2[C@@H]1O[C@H](COP(=O)([O-])OP(=O)([O-])OP(=O)([O-])[O-])[C@@H](O)[C@H]1O
Status: approved, transport across a membrane, chemically balanced.
Gene Ontology function: GO:0140987 ATP:phosphate antiporter activity
Comment: ATP and Mg2+ is transported as a Mg2+-ATP complex

Enzymes curated in Swiss-Prot (23 proteins, 9 organisms):
- Homo sapiens (Human): SLC25A25, Mitochondrial adenyl nucleotide antiporter SLC25A25 (Q6KCM7; experimental; PMID:30080851, PMID:34346195); SLC25A24, Mitochondrial adenyl nucleotide antiporter SLC25A24 (Q6NUK1; experimental; PMID:15123600); SLC25A41, Mitochondrial carrier protein SCaMC-3L (Q8N5S1; by similarity); SLC25A23, Mitochondrial adenyl nucleotide antiporter SLC25A23 (Q9BV35; experimental; PMID:15123600)
- Mus musculus (Mouse): Slc25a25, Mitochondrial adenyl nucleotide antiporter SLC25A25 (A2ASZ8; by similarity); Slc25a23, Mitochondrial adenyl nucleotide antiporter SLC25A23 (Q6GQS1; by similarity); Slc25a24, Mitochondrial adenyl nucleotide antiporter SLC25A24 (Q8BMD8; by similarity); Slc25a41, Calcium-independent mitochondrial carrier protein SCaMC-3L (Q8BVN7; experimental; PMID:18928449)
- Bos taurus (Bovine): SLC25A24, Mitochondrial adenyl nucleotide antiporter SLC25A24 (A5PJZ1; by similarity); SLC25A41, Mitochondrial carrier protein SCaMC-3L (Q0II44; by similarity); SLC25A25, Mitochondrial adenyl nucleotide antiporter SLC25A25 (Q0V7M4; by similarity)
- Danio rerio (Zebrafish) (Brachydanio rerio): slc25a25b, Mitochondrial adenyl nucleotide antiporter SLC25A25-B (A2CEQ0; by similarity); slc25a24, Mitochondrial adenyl nucleotide antiporter SLC25A24 (Q66L49; by similarity); slc25a25a, Mitochondrial adenyl nucleotide antiporter SLC25A25-A (Q6NYZ6; by similarity)
- Drosophila melanogaster (Fruit fly): SCaMC, Mitochondrial adenyl nucleotide antiporter SCaMC (Q0E8F2; by similarity)
- Oryctolagus cuniculus (Rabbit): SLC25A24, Mitochondrial adenyl nucleotide antiporter SLC25A24 (O18757; by similarity)
- Rattus norvegicus (Rat): Slc25a41, Calcium-independent mitochondrial carrier protein SCaMC-3L (B8ZHC9; by similarity); Slc25a25, Mitochondrial adenyl nucleotide antiporter SLC25A25 (Q8K3P6; by similarity)
- Xenopus laevis (African clawed frog): slc25a24-b, Mitochondrial adenyl nucleotide antiporter SLC25A24-B (Q7T0U6; by similarity); slc25a24-a, Mitochondrial adenyl nucleotide antiporter SLC25A24-A (Q7ZY36; by similarity); slc25a25, Mitochondrial adenyl nucleotide antiporter SLC25A25 (Q7ZYD5; by similarity)
- Xenopus tropicalis (Western clawed frog) (Silurana tropicalis): slc25a25, Mitochondrial adenyl nucleotide antiporter SLC25A25 (Q5XH95; by similarity); slc25a24, Mitochondrial adenyl nucleotide antiporter SLC25A24 (Q5XHA0; by similarity)

Literature: PMID:15123600, PMID:18928449, PMID:1527042
